Relations of Homo sapiens MIR1471 in Comparative Toxicogenomics Database, through Pathway Commons

MIR1471 is affected by benzo[a]pyrene [PMID 27901495]; valproic acid [PMID 29154799].